# stimulator of interferon genes protein
KEGG ortholog K12654
Symbol: STING1, TMEM173, MITA

Pathways
NOD-like receptor signaling pathway (map04621)
RIG-I-like receptor signaling pathway (map04622)
Cytosolic DNA-sensing pathway (map04623)
Shigellosis (map05131)
Human cytomegalovirus infection (map05163)
Herpes simplex virus 1 infection (map05168)
Human immunodeficiency virus 1 infection (map05170)
Coronavirus disease - COVID-19 (map05171)

Diseases
STING-associated vasculopathy with onset in infancy (H01746)

Functional classification
KEGG Orthology (KO) > Brite Hierarchies > Protein families: genetic information processing > Membrane trafficking
Membrane trafficking > Autophagy > Xenophagy > Other xenophagy associated proteins

Genes in model organisms
Homo sapiens (human): STING1
Mus musculus (house mouse): Sting1
Rattus norvegicus (rat): Sting1
Danio rerio (zebrafish): sting1

References
Ishikawa H and Barber GN. STING is an endoplasmic reticulum adaptor that facilitates innate immune signalling. Nature 455:674-8 (2008) doi:10.1038/nature07317
Jin L et al. MPYS, a novel membrane tetraspanner, is associated with major histocompatibility complex class II and mediates transduction of apoptotic signals. Mol Cell Biol 28:5014-26 (2008) doi:10.1128/MCB.00640-08
